Microarray profiling of 467 human GBMs discovered that polo-like kinase 1 (PLK1) was highly expressed in these tumors and that it clustered with the proliferative subtype
Core Canonical Pathways Involved in Developing Human Glioblastoma Multiforme (GBM). Somiranjan Ghosh, et al. Int J Sci Res Sci Eng Technol. ;3(1):458-465. PMC5432965, F2

A microarray profiling of 467 human GBMs discovered that polo-like kinase 1 (PLK1) was highly expressed in these tumors and that it clustered with the proliferative subtype. Patients with PLK1 -high tumors were more likely to die from their disease suggesting that current therapies are inactive against such tumors given their association with treatment failure. In brain tumor initiating cells (BTICs) isolated from patients expressed 110–470 times more PLK1 than normal human astrocytes. Moreover, BTICs rely on PLK1 for survival because the PLK1 inhibitor BI2536 inhibited their growth in tumorsphere cultures. PLK1 inhibition suppressed growth, caused G(2)/M arrest, induced apoptosis, and reduced the expression of SOX2, a marker of neural stem cells, in SF188 GBM cells. Likewise, in U251 GBM cells, PLK1 inhibition suppressed cell growth, downregulated SOX2, and induced cell death. Furthermore, BI2536 delayed tumor growth of U251 cells in an orthotopic brain tumor model, demonstrating that the drug is active against GBM. In conclusion, PLK1 level is elevated in GBM and its inhibition restricts the growth of brain cancer cells(–). The PLK pathway is shown in .

Text mining of the figure suggests these Homo sapiens genes: POLE, SLK, CDC20, APC, SMC3
